# Integrin-linked protein kinase (gene ILK, UniProt Q13418, HMDBP01460, locus 11p15.4); also called 59 kDa serine/threonine-protein kinase, ILK-1, ILK-2, p59ILK

Organism: Homo sapiens
Type: enzyme
Location: Cell membrane; Peripheral membrane protein; Cytoplasmic side; Cell junction; focal adhesion
General function: Involved in ATP binding
Specific function: Receptor-proximal protein kinase regulating integrin- mediated signal transduction. May act as a mediator of inside-out integrin signaling. Focal adhesion protein part of the complex ILK-PINCH. This complex is considered to be one of the convergence points of integrin- and growth factor-signaling pathway. Could be implicated in mediating cell architecture, adhesion to integrin substrates and anchorage-dependent growth in epithelial cells. Phosphorylates beta-1 and beta-3 integrin subunit on serine and threonine residues, but also AKT1 and GSK3B
Domains: Ank (PF00023), Pkinase_Tyr (PF07714)

## Associated metabolites
Adenosine triphosphate; ADP; Convergence

## Gene Ontology
Function: protein kinase activity; protein serine/threonine kinase activity; nucleoside binding; purine nucleoside binding; kinase activity; transferase activity, transferring phosphorus-containing groups; adenyl nucleotide binding; transferase activity; adenyl ribonucleotide binding; atp binding; binding; catalytic activity
Process: regulation of cell communication; metabolic process; phosphate metabolic process; regulation of cellular process; phosphorylation; cellular metabolic process; regulation of biological process; biological regulation; protein amino acid phosphorylation; phosphorus metabolic process; regulation of signal transduction

## References
PMID 15489334, PMID 17974005, PMID 9736715, PMID 8538749, PMID 10871859, PMID 10712922, PMID 12167643, PMID 19074270, PMID 19117955